An enzyme

Reaction:
a medium-chain acyl-CoA + electron-transfer flavoprotein = a medium-chain trans-2,3-dehydroacyl-CoA + reduced electron-transfer flavoprotein

Reactions in KEGG:
Butanoyl-CoA + FAD <=> FADH2 + Crotonoyl-CoA (R01175)
Palmitoyl-CoA + FAD <=> trans-Hexadec-2-enoyl-CoA + FADH2 (R01279)
Octanoyl-CoA + FAD <=> trans-Oct-2-enoyl-CoA + FADH2 (R03777)
Lauroyl-CoA + FAD <=> 2-trans-Dodecenoyl-CoA + FADH2 (R03857)
Tetradecanoyl-CoA + FAD <=> trans-Tetradec-2-enoyl-CoA + FADH2 (R03990)
Hexanoyl-CoA + FAD <=> trans-Hex-2-enoyl-CoA + FADH2 (R04751)
Decanoyl-CoA + FAD <=> trans-Dec-2-enoyl-CoA + FADH2 (R04754)
2-Methylpropanoyl-CoA + Acceptor <=> 2-Methylprop-2-enoyl-CoA + Reduced acceptor (R02661)
(S)-2-Methylbutanoyl-CoA + Acceptor <=> 2-Methylbut-2-enoyl-CoA + Reduced acceptor (R03172)
3-Methylbutanoyl-CoA + FAD <=> 3-Methylcrotonyl-CoA + FADH2 (R04095)
Acyl-CoA + Electron-transferring flavoprotein <=> 2,3-Dehydroacyl-CoA + Reduced electron-transferring flavoprotein (R00392)

Substrates:
medium-chain acyl-CoA; electron-transfer flavoprotein

Products:
medium-chain trans-2,3-dehydroacyl-CoA; reduced electron-transfer flavoprotein

Pathways:
Fatty acid degradation (map00071)
Valine, leucine and isoleucine degradation (map00280)
Metabolic pathways (map01100)
Biosynthesis of secondary metabolites (map01110)

This enzyme is medium-chain acyl-CoA dehydrogenase.
EC 1.3.8.7
Class: Oxidoreductases > Acting on the CH-CH group of donors > With a flavin as acceptor
Systematic name: medium-chain acyl-CoA:electron-transfer flavoprotein 2,3-oxidoreductase
Also called: fatty acyl coenzyme A dehydrogenase (ambiguous); acyl coenzyme A dehydrogenase (ambiguous); acyl dehydrogenase (ambiguous); fatty-acyl-CoA dehydrogenase (ambiguous); acyl CoA dehydrogenase (ambiguous); general acyl CoA dehydrogenase (ambiguous); medium-chain acyl-coenzyme A dehydrogenase; acyl-CoA:(acceptor) 2,3-oxidoreductase (ambiguous); ACADM (gene name).

Comment:
Contains a tightly-bound FAD cofactor. One of several enzymes that catalyse the first step in fatty acids beta-oxidation. The enzyme from pig liver can accept substrates with acyl chain lengths of 4 to 16 carbon atoms, but is most active with C8 to C12 compounds [2]. The enzyme from rat does not accept C16 at all and is most active with C6-C8 compounds [4]. cf. EC 1.3.8.1, short-chain acyl-CoA dehydrogenase, EC 1.3.8.8, long-chain acyl-CoA dehydrogenase, and EC 1.3.8.9, very-long-chain acyl-CoA dehydrogenase.

Orthologs:
acyl-CoA dehydrogenase (ACADM, acd, K00249): human ACADM; Arabidopsis IBR3

History:
EC 1.3.8.7 created 1961 as EC 1.3.2.2, transferred 1964 to EC 1.3.99.3, part transferred 2012 to EC 1.3.8.7

References:
CRANE FL et al. Flavoproteins involved in the first oxidative step of the fatty acid cycle. Biochim Biophys Acta 17:292-4 (1955) PMID:13239683
CRANE FL et al. On the mechanism of dehydrogenation of fatty acyl derivatives of coenzyme A.  I.  The general fatty acyl coenzyme A dehydrogenase. J Biol Chem 218:701-6 (1956) PMID:13295224
Beinert H. Acyl coenzyme A dehydrogenase. In: Boyer PD, Lardy H, Myrback K (eds). The Enzymes. 2nd ed. Vol. 7. New York: Academic Press; 1963. p. 447-466.
Ikeda Y et al. Purification and characterization of short-chain, medium-chain, and long-chain acyl-CoA dehydrogenases from rat liver mitochondria. Isolation of the holo- and apoenzymes and conversion of the apoenzyme to the holoenzyme. J Biol Chem 260:1311-25 (1985) PMID:3968063
Thorpe C and Kim JJ. Structure and mechanism of action of the acyl-CoA dehydrogenases. FASEB J 9:718-25 (1995) PMID:7601336
Kim JJ et al. Crystal structures of medium-chain acyl-CoA dehydrogenase from pig liver mitochondria with and without substrate. Proc Natl Acad Sci U S A 90:7523-7 (1993) PMID:8356049
Peterson KL et al. Recombinant human liver medium-chain acyl-CoA dehydrogenase: purification, characterization, and the mechanism of interactions with functionally diverse C8-CoA molecules. Biochemistry 34:14942-53 (1995) PMID:7578106
Toogood HS et al. Extensive domain motion and electron transfer in the human electron transferring flavoprotein.medium chain Acyl-CoA dehydrogenase complex. J Biol Chem 279:32904-12 (2004) PMID:15159392
